References for The RegIIIγ (RegIIIγ) Family (TC 1.C.111)
========================================================

Bashirova, A.A., T.B. Geijtenbeek, G.C. van Duijnhoven, S.J. van Vliet, J.B. Eilering, M.P. Martin, L. Wu, T.D. Martin, N. Viebig, P.A. Knolle, V.N. KewalRamani, Y. van Kooyk, and M. Carrington. (2001). A dendritic cell-specific intercellular adhesion molecule 3-grabbing nonintegrin (DC-SIGN)-related protein is highly expressed on human liver sinusoidal endothelial cells and promotes HIV-1 infection. J Exp Med 193: 671-678.
Cash, H.L., C.V. Whitham, and L.V. Hooper. (2006). Refolding, purification, and characterization of human and murine RegIII proteins expressed in Escherichia coli. Protein Expr Purif 48: 151-159.
Cash, H.L., C.V. Whitham, C.L. Behrendt, and L.V. Hooper. (2006). Symbiotic bacteria direct expression of an intestinal bactericidal lectin. Science 313: 1126-1130.
Chen, C.H., H. Floyd, N.E. Olson, D. Magaletti, C. Li, K. Draves, and E.A. Clark. (2006). Dendritic-cell-associated C-type lectin 2 (DCAL-2) alters dendritic-cell maturation and cytokine production. Blood 107: 1459-1467.
Jiménez-Fernández, M., H. de la Fuente, P. Martín, D. Cibrián, and F. Sánchez-Madrid. (2023). Unraveling CD69 signaling pathways, ligands and laterally associated molecules. EXCLI J 22: 334-351.
Kim, D.K., J. Kabat, F. Borrego, T.B. Sanni, C.H. You, and J.E. Coligan. (2004). Human NKG2F is expressed and can associate with DAP12. Mol Immunol 41: 53-62.
Marshall, A.S., J.A. Willment, H.H. Lin, D.L. Williams, S. Gordon, and G.D. Brown. (2004). Identification and characterization of a novel human myeloid inhibitory C-type lectin-like receptor (MICL) that is predominantly expressed on granulocytes and monocytes. J. Biol. Chem. 279: 14792-14802.
Mukherjee, S., H. Zheng, M.G. Derebe, K.M. Callenberg, C.L. Partch, D. Rollins, D.C. Propheter, J. Rizo, M. Grabe, Q.X. Jiang, and L.V. Hooper. (2014). Antibacterial membrane attack by a pore-forming intestinal C-type lectin. Nature 505: 103-107.
Plougastel, B. and J. Trowsdale. (1997). Cloning of NKG2-F, a new member of the NKG2 family of human natural killer cell receptor genes. Eur J Immunol 27: 2835-2839.
Vitry, J., G. Paré, A. Murru, X. Charest-Morin, H. Maaroufi, K.R. McLeish, P.H. Naccache, and M.J. Fernandes. (2021). Regulation of the Expression, Oligomerisation and Signaling of the Inhibitory Receptor CLEC12A by Cysteine Residues in the Stalk Region. Int J Mol Sci 22:.
Xu, Y., D. Song, W. Wang, S. Li, T. Yue, T. Xia, and Y. Shi. (2023). Clec12a inhibits MSU-induced immune activation through lipid raft expulsion. Life Sci Alliance 6:.
Yamuç, E., N.&.#.2.1.4.;. Barışık, S. Şensu, F. Tarhan, and C.C. Barışık. (2022). Correlation of REG1A, Claudin 7 and Ki67 expressions with tumor recurrence and prognostic factors in superficial urothelial urinary bladder carcinomas. Indian J Pathol Microbiol 65: 355-361.
Zafirova, B., F.M. Wensveen, M. Gulin, and B. Polić. (2011). Regulation of immune cell function and differentiation by the NKG2D receptor. Cell Mol Life Sci 68: 3519-3529.
Zuo, J., C.R. Willcox, F. Mohammed, M. Davey, S. Hunter, K. Khan, A. Antoun, P. Katakia, J. Croudace, C. Inman, H. Parry, D. Briggs, R. Malladi, B.E. Willcox, and P. Moss. (2017). A disease-linked polymorphism inhibits NKG2D-mediated target cell killing by enhancing the stability of NKG2D ligand binding. Sci Signal 10:.